Tetradecanoylphorbol Acetate
Bos taurus, Comparative Toxicogenomics Database, MeSH D013755

Tetradecanoylphorbol Acetate results in increased expression of mRNA:
- SOD2, SP1 (PMID 10669635)
- CHSY1 (PMID 37532579)

Tetradecanoylphorbol Acetate results in increased expression of protein:
- CHSY1 (PMID 37532579)
- PTGS2 (PMID 16797624)
- SP1 (PMID 10669635)

Tetradecanoylphorbol Acetate results in increased phosphorylation of protein:
- MAPK3 (PMID 14678198)

Tetradecanoylphorbol Acetate affects the localization of protein:
- NCF1 (PMID 17339755)

Tetradecanoylphorbol Acetate results in increased secretion of protein modified form:
- ORM1 (PMID 18584879)

Tetradecanoylphorbol Acetate results in increased activity of protein:
- SP1 (PMID 10669635)

Interactions in context:
- Tetradecanoylphorbol Acetate inhibits the reaction [3,3',4,5'-tetrahydroxystilbene results in increased expression of HMOX1 protein] (PMID 16243536)
- SOD1 protein affects the susceptibility to Tetradecanoylphorbol Acetate (PMID 6333936)
- calphostin C inhibits the reaction [Tetradecanoylphorbol Acetate results in increased expression of SOD2 mRNA] (PMID 10669635)
- SP1 protein affects the susceptibility to Tetradecanoylphorbol Acetate (PMID 10669635)

Effects on cell and tissue processes:
- Riluzole inhibits the reaction [Tetradecanoylphorbol Acetate results in increased cell population proliferation], in Retina, Endothelial Cells, Cells, Cultured (PMID 16303979)
- Tetradecanoylphorbol Acetate results in increased cell population proliferation, in Retina, Endothelial Cells, Cells, Cultured (PMID 16303979)
- [[Lipopolysaccharides co-treated with Tetradecanoylphorbol Acetate] results in increased positive regulation of neutrophil activation] which results in decreased peptidyl-tyrosine modification, in Mammary Glands, Animal, Epithelial Cells, Cell Line (PMID 11277188)
- [Lipopolysaccharides co-treated with Tetradecanoylphorbol Acetate] results in increased positive regulation of cell death, in Mammary Glands, Animal, Epithelial Cells, Cell Line (PMID 11277188)
- [Lipopolysaccharides co-treated with Tetradecanoylphorbol Acetate] results in increased positive regulation of neutrophil activation, in Neutrophils, Cells, Cultured (PMID 11277188)
- [Lipopolysaccharides co-treated with Tetradecanoylphorbol Acetate] results in increased positive regulation of neutrophil mediated cytotoxicity, in Mammary Glands, Animal, Epithelial Cells, Cell Line (PMID 11277188)
